Pathway figure: Proposed mechanism and pathway of RUT in suppressing DSS-induced IBD in mice
Paper: Rutaecarpine inhibits KEAP1-NRF2 interaction to activate NRF2 and ameliorate dextran sulfate sodium-induced colitis. Youbo Zhang, et al. Free Radic Biol Med. ;148:33-41. PMC7376370, F8
Possible Homo sapiens genes, matched automatically to the figure's text: HMOX1, MAF, SOD1

Caption: Proposed mechanism and pathway of RUT in suppressing DSS-induced IBD in mice. In cytoplasm, KEAP1 protein is usually bound to NRF2 to stabilize NRF2 in the cytoplasm. Upon oxidative stress treatment, RUT directly binds to KEAP1 resulting in NRF2 release and translocation to the nucleus to bind to AREs and initiate the anti-oxidative response by upregulating the expression of downstream target genes including Nqo1, Hmox1, and Sod1, which then decreases intracellular ROS production and alleviates oxidative stress-induced cytotoxicity. Pharmacologically, RUT improved DSS-induced colitis and alleviated intestinal inflammation dependent on NRF2 activation.
